Relations of Homo sapiens AK3 in PathBank, through Pathway Commons
These relations were computed from reaction records, so a cited paper may support only one of the underlying steps.

AK3 catalyses a step that follows the step catalysed by ACACA; ACLY; GCK; GCLC; GCLM; GYS2; IPMK; NADK; PCCA; PCCB; UGT2B11.
AK3 catalyses a step that precedes the step catalysed by UGP2.